5-alpha-Dihydroprogesterone
Danio rerio, Comparative Toxicogenomics Database, MeSH D043582

Interactions in context:
- 5-alpha-Dihydroprogesterone binds to and results in increased activity of NR1I2 protein (PMID 21291553)
